MNXR167724: reaction in the MetaNetX namespace

Reaction: a 1-acyl-sn-glycero-3-phosphocholine (MNXM1108002) + a 2,3-diacyl-sn-glycerol (MNXM145587) = a 1,2-diacyl-sn-glycero-3-phosphocholine (MNXM1364390) + a 2-acylglycerol (MNXM734332)
Not balanced or not checked.
Compounds:
- a 1-acyl-sn-glycero-3-phosphocholine (MNXM1108002; chebi:58168), C9H19NO7P*, charge 0, SMILES [*]C(=O)OC[C@@H](O)COP(=O)([O-])OCC[N+](C)(C)C
- a 2,3-diacyl-sn-glycerol (MNXM145587; chebi:75524), C5H6O5*2, charge 0, SMILES [*]C(=O)OC[C@@H](CO)OC([*])=O
- a 1,2-diacyl-sn-glycero-3-phosphocholine (MNXM1364390; chebi:57643), C10H18NO8P*2, charge 0, SMILES [*]C(=O)OC[C@H](COP(=O)([O-])OCC[N+](C)(C)C)OC([*])=O
- a 2-acylglycerol (MNXM734332; chebi:17389), C4H7O4*, charge 0, SMILES [*]C(=O)OC(CO)CO

The same reaction in each source database:
- Rhea 39875: a 2-acylglycerol + a 1,2-diacyl-sn-glycero-3-phosphocholine = a 2,3-diacyl-sn-glycerol + a 1-acyl-sn-glycero-3-phosphocholine
